Reaction: S-acetyl-4'-phosphopantetheine + HOLO-CITRATE-LYASE = (R)-4'-phosphopantetheine + CITRATE-LYASE
Mass and charge balanced.
Compounds:
- S-acetyl-4'-phosphopantetheine (MNXM1112486; chebi:156266), C13H23N2O8PS, charge -2, SMILES CC(=O)SCCNC(=O)CCNC(=O)[C@H](O)C(C)(C)COP(=O)([O-])[O-]
- HOLO-CITRATE-LYASE (MNXM728737; seedM:cpd27220), C29H45N8O21P3S*2, charge -2, SMILES [*][NH2+][C@@H](COP(=O)([O-])OC[C@H]1O[C@H](O[C@@H]2[C@H](O)[C@@H](COP(=O)([O-])OP(=O)([O-])OCC(C)(C)[C@@H](O)C(=O)NCCC(=O)NCCS)O[C@H]2N2C=NC3=C(N)N=CN=C32)[C@H](O)[C@@H]1O)C([*])=O
- (R)-4'-phosphopantetheine (MNXM373; chebi:61723), C11H21N2O7PS, charge -2, SMILES CC(C)(COP(=O)([O-])[O-])[C@@H](O)C(=O)NCCC(=O)NCCS
- CITRATE-LYASE (MNXM730566; seedM:cpd22526), C31H47N8O22P3S*2, charge -2, SMILES [*][NH2+][C@@H](COP(=O)([O-])OC[C@H]1O[C@H](O[C@@H]2[C@H](O)[C@@H](COP(=O)([O-])OP(=O)([O-])OCC(C)(C)[C@@H](O)C(=O)NCCC(=O)NCCSC(C)=O)O[C@H]2N2C=NC3=C(N)N=CN=C32)[C@H](O)[C@@H]1O)C([*])=O

The same reaction in each source database:
- ModelSEED: S-Acetylphosphopantetheine + HOLO-CITRATE-LYASE = Phosphopantetheine + CITRATE-LYASE

Names: deacetyl-[citrate-(pro-3S)-lyase] S-acetyltransferase
EC numbers: 2.3.1.49 (deacetyl-[citrate-(pro-3S)-lyase] S-acetyltransferase)
Source identifiers: ModelSEED rxn43548
MetaNetX MNXR185224
